MNXR194582: reaction in the MetaNetX namespace

Reaction: IC-asc-C9-CoA (MNXM1128540) + diphosphate (MNXM11) + AMP (MNXM728294) = IC-asc-C9 (MNXM156700) + ATP (MNXM3) + CoA (MNXM727276)
Mass and charge balanced.
Compounds:
- IC-asc-C9-CoA (MNXM1128540; chebi:166973), C45H63N8O22P3S, charge -4, SMILES C[C@H](CCCCCCC(=O)SCCNC(=O)CCNC(=O)[C@H](O)C(C)(C)COP(=O)([O-])OP(=O)([O-])OC[C@H]1O[C@@H](N2C=NC3=C2N=CN=C3N)[C@H](O)[C@@H]1OP(=O)([O-])[O-])O[C@@H]1O[C@@H](C)[C@H](OC(=O)C2=CNC3=C2C=CC=C3)C[C@H]1O
- diphosphate (MNXM11; chebi:33019), HO7P2, charge -3, SMILES [H]OP(=O)([O-])OP(=O)([O-])[O-]
- AMP (MNXM728294; chebi:456215), C10H12N5O7P, charge -2, SMILES NC1=NC=NC2=C1N=CN2[C@@H]1O[C@H](COP(=O)([O-])[O-])[C@@H](O)[C@H]1O
- IC-asc-C9 (MNXM156700; chebi:140801), C24H32NO7, charge -1, SMILES C[C@H](CCCCCCC(=O)[O-])O[C@@H]1O[C@@H](C)[C@H](OC(=O)C2=CNC3=C2C=CC=C3)C[C@H]1O
- ATP (MNXM3; chebi:30616), C10H12N5O13P3, charge -4, SMILES NC1=NC=NC2=C1N=CN2[C@@H]1O[C@H](COP(=O)([O-])OP(=O)([O-])OP(=O)([O-])[O-])[C@@H](O)[C@H]1O
- CoA (MNXM727276; chebi:57287), C21H32N7O16P3S, charge -4, SMILES CC(C)(COP(=O)([O-])OP(=O)([O-])OC[C@H]1O[C@@H](N2C=NC3=C2N=CN=C3N)[C@H](O)[C@@H]1OP(=O)([O-])[O-])[C@@H](O)C(=O)NCCC(=O)NCCS

The same reaction in each source database:
- Rhea 66240: IC-asc-C9 + ATP + CoA = IC-asc-C9-CoA + AMP + diphosphate
